Possible Homo sapiens genes, matched automatically to the figure's text: TNF, TRADD, FADD, SON

Caption: The TNF-α signaling pathway of potential target genes of WP in RA. Arrows indicate upstream and downstream relationships between genes. The red is a WP target gene in network.
Paper: Identification of Tumor Necrosis Factor-Alpha (TNF-α) Inhibitor in Rheumatoid Arthritis Using Network Pharmacology and Molecular Docking. Liang Liang Bai, et al. Front Pharmacol. 2021;12:690118. PMC8175775, F6
Pathway figure: Identification of Tumor Necrosis Factor-Alpha (TNFA) Inhibitor in Rheumatoid Arthritis Using Network Pharmacology and Molecular Docking
